Type: protein
Organism: Homo sapiens

Targets:
1. [this protein] down-regulates the activity of OTX2 by binding. PMID 10623575
2. [this protein] increases the expression of AHSG by transcriptional regulation (indirect). PMID 16595698
3. [this protein] increases the expression of DLK1 by transcriptional regulation. PMID 12865419
4. [this protein] represses the expression of SLCO1B3 by transcriptional regulation (indirect). PMID 14739090

Regulator: FOXA2
Identifier: Q9Y261
Protein name: Hepatocyte nuclear factor 3-beta